Reaction: N,N-Dimethyl-4-nitrosoaniline + 1-Phenylpropan-2-ol <-> 4-(Hydroxylamino)-N,N-dimethylaniline + 1-Phenylpropan-2-one (SABIO-RK)

Rhodococcus erythropolis: NDMA-dependent alcohol dehydrogenase (EC 1.1.99.36), P81747. Source: Nicotinoprotein (NADH-containing) alcohol dehydrogenase from Rhodococcus erythropolis DSM 1069: an efficient catalyst for coenzyme-independent oxidation of a broad spectrum of alcohols and the interconversion of alcohols and aldehydes (PMID 10784035).
  - 1-Phenylpropan-2-ol + N,N-Dimethyl-4-nitrosoaniline => 1-Phenylpropan-2-one + 4-(Hydroxylamino)-N,N-dimethylaniline; rate law Allosteric feedback inhibition; pH 7, 20 °C; concentration(1-Phenylpropan-2-ol) 1e-06 to 0.2 M, Ki(1-Phenylpropan-2-ol) 0.0046 M, Km(1-Phenylpropan-2-ol) 0.0016 M, concentration(N,N-Dimethyl-4-nitrosoaniline) 2.8e-05 M, Vmax/Km(1-Phenylpropan-2-ol) 20 s^-1 g^-1, Vmax 3.167e-05 mol s^-1 g^-1